# 3-dehydroquinate synthase (gene AROB, UniProt A7GYE1, HMDBP12987); also called DHQS

Organism: Campylobacter curvus 525.92
EC: 4.2.3.4
Specific function: Catalyzes the conversion of 3-deoxy-D-arabino-heptulosonate 7-phosphate (DAHP) to dehydroquinate (DHQ).
Domains: DHQ_synthase (PF01761)

## Associated metabolites
D-Erythrose

## Pathways
Biosynthesis of amino acids (map01230); Biosynthesis of secondary metabolites (map01110); chorismate biosynthesis; Phenylalanine, tyrosine and tryptophan biosynthesis (map00400)

## Gene Ontology
Biological process: cellular amino acid biosynthetic process; aromatic amino acid family biosynthetic process; chorismate biosynthetic process
Cellular component: cytoplasm
Molecular function: nucleotide binding; metal ion binding; 3-dehydroquinate synthase activity